Possible Homo sapiens genes, matched automatically to the figure's text: SIRT1, BMAL1, CLOCK, NAMPT, NCOR1, HDAC3, EZH2

Caption: Linking cellular metabolism with the circadian clock transcriptional complex. A series of studies demonstrated that the circadian clock machinery controls the cyclic synthesis of NAD+ through control of the NAD+ salvage pathway., The gene encoding the enzyme NAMPT, the rate-limiting step in the NAD+ salvage pathway, contains E-boxes and is controlled by CLOCK-BMAL1. A crucial step in the NAD+ salvage pathway is controlled by SIRT1, which also contributes to the regulation of the Nampt promoter by associating with CLOCK-BMAL1 in the CLOCK chromatin complex. Oscillating levels of NAD+ also regulate chromatin remodeling events through SIRT1 and ultimately connect clock-dependent transcriptional control with a cellular metabolic pathway. MLL1 also directs the cyclic histone H3 Lys4 trimethylation event that is responsible for CLOCK:BMAL1 recruitment and permits circadian gene expression. Also included is the HDAC3 complex, which targets H3K9 acetylation in a circadian manner, EZH2,63 and Jarid1a. NAD+, nicotinamide adenine dinucleotide; ∼ indicates oscillation; Me, methylation; Ac, acetylation.
Paper: The circadian clock transcriptional complex: metabolic feedback intersects with epigenetic control. Selma Masri, et al. Ann N Y Acad Sci. 2012 Aug;1264(1):103-109. PMC3464365, F1
Pathway figure: Linking cellular metabolism with the circadian clock transcriptional complex
